Pathway: L-histidine biosynthesis
Organism: Salmonella typhimurium (strain LT2 / SGSC1412 / ATCC 700720)

Class: Amino-acid biosynthesis

Sub-pathway: L-histidine from 5-phospho-alpha-D-ribose 1-diphosphate
Step 1 of 9: ATP phosphoribosyltransferase, gene hisG (STM2071), UniProt P00499, EC 2.4.2.17
  1-(5-phospho-beta-D-ribosyl)-ATP + diphosphate = 5-phospho-alpha-D-ribose 1-diphosphate + ATP [RHEA:18473] PMID:13682989
  Cofactors: Mg(2+)
  Regulation: Feedback inhibited by histidine. Also inhibited by AMP and ADP.
  Location: Cytoplasm
  Function: Catalyzes the condensation of ATP and 5-phosphoribose 1-diphosphate to form N'-(5'-phosphoribosyl)-ATP (PR-ATP). Has a crucial role in the pathway because the rate of histidine biosynthesis seems to be controlled primarily by regulation of HisG enzymatic activity (By similarity).
Step 2 of 9: Histidine biosynthesis bifunctional protein HisIE, gene hisI (STM2078), UniProt P10367, EC 3.5.4.19, 3.6.1.31
  1-(5-phospho-beta-D-ribosyl)-ATP + H2O = 1-(5-phospho-beta-D-ribosyl)-5'-AMP + diphosphate + H(+) [RHEA:22828]
  1-(5-phospho-beta-D-ribosyl)-5'-AMP + H2O = 1-(5-phospho-beta-D-ribosyl)-5-[(5-phospho-beta-D-ribosylamino)methylideneamino]imidazole-4-carboxamide [RHEA:20049]
  Location: Cytoplasm
Step 3 of 9: Histidine biosynthesis bifunctional protein HisIE, gene hisI (STM2078), UniProt P10367, EC 3.5.4.19, 3.6.1.31
  1-(5-phospho-beta-D-ribosyl)-ATP + H2O = 1-(5-phospho-beta-D-ribosyl)-5'-AMP + diphosphate + H(+) [RHEA:22828]
  1-(5-phospho-beta-D-ribosyl)-5'-AMP + H2O = 1-(5-phospho-beta-D-ribosyl)-5-[(5-phospho-beta-D-ribosylamino)methylideneamino]imidazole-4-carboxamide [RHEA:20049]
  Location: Cytoplasm
Step 4 of 9: 1-(5-phosphoribosyl)-5-[(5-phosphoribosylamino)methylideneamino] imidazole-4-carboxamide isomerase, gene hisA (STM2076), UniProt P10372, EC 5.3.1.16
  1-(5-phospho-beta-D-ribosyl)-5-[(5-phospho-beta-D-ribosylamino)methylideneamino]imidazole-4-carboxamide = 5-[(5-phospho-1-deoxy-D-ribulos-1-ylimino)methylamino]-1-(5-phospho-beta-D-ribosyl)imidazole-4-carboxamide [RHEA:15469]
  Location: Cytoplasm
Step 5 of 9: Imidazole glycerol phosphate synthase subunit HisF, gene hisF (STM2077), UniProt P0A1R2, EC 4.3.2.10
  5-[(5-phospho-1-deoxy-D-ribulos-1-ylimino)methylamino]-1-(5-phospho-beta-D-ribosyl)imidazole-4-carboxamide + L-glutamine = D-erythro-1-(imidazol-4-yl)glycerol 3-phosphate + 5-amino-1-(5-phospho-beta-D-ribosyl)imidazole-4-carboxamide + L-glutamate + H(+) [RHEA:24793]
  Location: Cytoplasm
Step 5 of 9: Imidazole glycerol phosphate synthase subunit HisH, gene hisH (STM2075), UniProt P0A1R4, EC 4.3.2.10, 3.5.1.2
  5-[(5-phospho-1-deoxy-D-ribulos-1-ylimino)methylamino]-1-(5-phospho-beta-D-ribosyl)imidazole-4-carboxamide + L-glutamine = D-erythro-1-(imidazol-4-yl)glycerol 3-phosphate + 5-amino-1-(5-phospho-beta-D-ribosyl)imidazole-4-carboxamide + L-glutamate + H(+) [RHEA:24793]
  L-glutamine + H2O = L-glutamate + NH4(+) [RHEA:15889]
  Location: Cytoplasm
Step 6 of 9: Histidine biosynthesis bifunctional protein HisB, gene hisB (STM2074), UniProt P10368, EC 3.1.3.15, 4.2.1.19
  D-erythro-1-(imidazol-4-yl)glycerol 3-phosphate = 3-(imidazol-4-yl)-2-oxopropyl phosphate + H2O [RHEA:11040]
  L-histidinol phosphate + H2O = L-histidinol + phosphate [RHEA:14465]
  Cofactors: Mg(2+), Zn(2+)
  Location: Cytoplasm
  Evidence for the pathway: by sequence model
Step 7 of 9: Histidinol-phosphate aminotransferase, gene hisC (STM2073), UniProt P10369, EC 2.6.1.9
  L-histidinol phosphate + 2-oxoglutarate = 3-(imidazol-4-yl)-2-oxopropyl phosphate + L-glutamate [RHEA:23744]
  Cofactors: pyridoxal 5'-phosphate
Step 8 of 9: Histidine biosynthesis bifunctional protein HisB, gene hisB (STM2074), UniProt P10368, EC 3.1.3.15, 4.2.1.19
  D-erythro-1-(imidazol-4-yl)glycerol 3-phosphate = 3-(imidazol-4-yl)-2-oxopropyl phosphate + H2O [RHEA:11040]
  L-histidinol phosphate + H2O = L-histidinol + phosphate [RHEA:14465]
  Cofactors: Mg(2+), Zn(2+)
  Location: Cytoplasm
  Evidence for the pathway: by sequence model
Step 9 of 9: Histidinol dehydrogenase, gene hisD (STM2072), UniProt P10370, EC 1.1.1.23
  L-histidinol + 2 NAD(+) + H2O = L-histidine + 2 NADH + 3 H(+) [RHEA:20641]
  Cofactors: Zn(2+), Mn(2+)
  Regulation: Activity is lost when the metal is removed through urea denaturation or chelation, and can be regained by addition of metal.
